Variant: DOLK deficiency
KEGG variant 22845v1, Homo sapiens
Type: Loss of function
Gene: DOLK  dolichol kinase

Variations
  mutations; OmimVar: 610746

Networks
  N-Glycan biosynthesis (nt06015)

Diseases
  Congenital disorders of glycosylation type I (H00118)

References
  Kranz C et al. A defect in dolichol phosphate biosynthesis causes a new inherited disorder with death in early infancy. Am J Hum Genet 80:433-40 (2007) PMID:17273964
